Data on one enzyme class from the literature (BRENDA)
Reaction and mechanism in Acinetobacter johnsonii: pentane-2,4-dione + O2 = acetate + 2-oxopropanal (reaction mechanism) [Grogan 2005]
Natural substrates and products in Acinetobacter johnsonii: pentane-2,4-dione + O2 -> acetate + 2-oxopropanal [Straganz 2003, Hofer 2005, Grogan 2005, Straganz 2010]; pentane-2,4-dione + O2 -> methylglyoxal + acetate [Leitgeb 2009]; acetylacetone + O2 -> acetate + 2-oxopentanal [Diebold 2010]; acetylacetone dioxygenase catalyzes the dioxygen-dependent degradation of beta-dicarbonyl compounds [Diebold 2011]; pentane-2,4-dione + O2 -> acetate + methylglyoxal [Diebold 2011, Brkic 2012]
Substrates and products in Acinetobacter johnsonii: 2,4-dioxopentanoic acid ethyl ester + O2 -> ? [Straganz 2003]; 2,4-octanedione + O2 -> ? [Straganz 2003]; 2-acetylcyclohexanone + O2 -> ? [Straganz 2003, Grogan 2005]; 3,5-heptanedione + O2 -> ? [Straganz 2003]; 3-methyl-2,4-pentanedione + O2 -> ? [Straganz 2003]; 3-oxobutanone + O2 -> ? [Straganz 2003, Grogan 2005]; 4-hydroxy-4-methyl-2-pentanone + O2 -> ? [Straganz 2003]; ethylacetoacetate + O2 -> ? [Straganz 2003]; no substrate: 4-hydroxy-4-methyl-2-pentanone, 3-oxobutanoate, quercetin, catechols, 2,4`-dihydroxyacetophenone, ascorbate [Straganz 2003]; 1-phenyl-1,3-butanedione + O2 -> ? [Straganz 2002]; 2,4-dioxopentanoic acid ethyl ester + O2 -> ? (poor substrate) [Straganz 2002]; 2,4-nonadione + O2 -> ? (poor substrate) [Straganz 2002]; 5,5-dimethylhexane-2,4-dione + O2 -> ? (poor substrate) [Straganz 2002]; acetylcyclohexanone + O2 -> ? (poor substrate) [Straganz 2002]; 1-phenylbutane-1,3-dione + O2 -> ? [Grogan 2005]; the catalytic reaction proceeds via one common rate-limiting step in the clevage of all substrates accepted by the enzyme [Grogan 2005]; pentane-2,4-dione + O2 -> acetate + 2-oxopropanal (i.e. acetylacetone; product: i.e. acetate and acetone) [Grogan 2005]; pentane-2,4-dione + O2 -> acetate + 2-oxopropanal [Straganz 2005a, Straganz 2005b, Straganz 2006]; 1,1,1-trifluoro-2,4-pentanedione + O2 -> ? [Straganz 2005b]; 1,1-difluoro-2,4-pentanedione + O2 -> ? [Straganz 2005b]; 4,4-difluoro-1-phenyl-1,3-butanedione + O2 -> ? [Straganz 2005b]; 1,1,1-trifluoro-pentane-2,4-dione + O2 -> ? [Straganz 2006, Straganz 2010]; 3,4-dihydroxyphenylacetate + O2 -> ? [Leitgeb 2009]; potassium oxalate + O2 -> ? [Leitgeb 2009]; quercetin + O2 -> ? [Leitgeb 2009]; the enzyme is a mononuclear non-heme iron enzymes, Dke1 active site modelling, overview [Diebold 2010]; residues Arg80 and Tyr70 promote O2 reduction [Straganz 2010]; Dke1 also performs the atypical cleavage of the alpha-keto acid, 4-hydroxyphenylpyruvate, to form 4-hydroxybenzaldehyde as product instead of the homogentisate product found for 4-hydroxyphenylpyruvate with 4-hydroxyphenylpyruvate dioxygenase, EC 1.13.11.27, analysis of the bonding of the alpha-keto acid, 4-hydroxyphenylpyruvate, to ferrous Dke1 using anaerobic Dke1, added ferrous ammonium sulfate, and 4-hydroxyphenylpyruvate at pH 7.0, overview [Diebold 2011]; 1,1-difluoropentane-2,4-dione + O2 -> ? [Brkic 2012]; Ni(II)-complex-adducts show regioselective oxidative cleavage of the aliphatic C-C bond using dioxygen via the substrate activation mechanism without changing the oxidation state of nickel(II) as similar to the wild type enzyme [Ramasubramanian 2018]
Cofactors in Acinetobacter johnsonii: heme (necessary for enzyme activity) [Leitgeb 2009]
Metals and ions in Acinetobacter johnsonii: Fe2+ (0.9-1.0 iron atoms per subunit, bound to active enzyme, essential for catalytic activity) [Straganz 2003]; Fe2+ (variable amounts) [Straganz 2002]; Zn2+ (variable amounts) [Straganz 2002]; Iron (dependent on, metalloenzyme, 1 iron bound per subunit, required for positioning of the substrate and for rendering of the appropriate electronic environment) [Grogan 2005]; Fe2+ (essential for activity) [Straganz 2005a]; Fe2+ (utilizes a non-heme Fe2+ cofactor) [Straganz 2005b]; Fe2+ (Fe2+-dependent enzyme, 1 molecule per subunit) [Straganz 2006]; Cu2+ (sulfate, similar binding as Fe2+ in wild-type enzyme) [Leitgeb 2009]; Fe2+ (sulfate, necessary for enzyme activity. About 0.9 mol Fe2+/mol wild-type enzyme, less than 5% Fe2+ in mutants except 0.27 mol/mol H104E-enzyme and 0.45 mol/mol H104N-enzyme) [Leitgeb 2009]; Fe3+ (citrate, no interference with Fe2+) [Leitgeb 2009]; Mn2+ (sulfate, similar binding as Fe2+ in wild-type enzyme) [Leitgeb 2009]; Ni2+ (sulfate, similar binding as Fe2+ in wild-type enzyme) [Leitgeb 2009]; Zn2+ (sulfate, similar binding as Fe2+ in wild-type enzyme) [Leitgeb 2009]; Fe2+ (the Fe(II) coordinating triad is composed of three His residues, geometric and electronic structure of the Fe(II) center, structure and function comparison with other dioxygenases containing a two histidines and a carboxylate coordinating the iron center in a facial triad, overview) [Diebold 2010]; the enzyme is a mononuclear non-heme iron enzyme, overview [Diebold 2010]; Fe2+ (Dke1 contains an atypical, three-histidine-ligated, mononuclear non-heme Fe2+ center, spectroscopic analysis, overview. Stabilizing effect of Glu98 on the 6C geometry of the metal center, priming it for substrate ligation. Also Thr107 stabilizes the Fe(II) cofactor) [Straganz 2010]; Fe2+ (active site nonheme monoiron(II) center, facially ligated by three histidine residues, overview. Spectral analysis of Dke1 FeII-alpha-keto acid complexes with 4-hydroxyphneylpyruvate, overview) [Diebold 2011]; Fe2+ (nonheme Fe(II) cofactor, distinct organization of the hydrophilic triad in the free and substrate-ligated wild-type enzyme. In the free species, the Fe(II) center is coordinated to three histidines and one glutamate, whereas the substrate-ligated, catalytically competent enzyme-substrate complex has an Fe(II) center with three-histidine coordination, with a small fraction of three-histidine, one-glutamate coordination) [Brkic 2012]; spectrophotometrical monitoring, Fe2+ and Fe3+ coordination, formation of iron(II) enzyme-substrate complexes, and detachment kinetics, overview [Brkic 2012]
Metals and ions in Acinetobacter johnsonii: Iron an interplay of residues Glu98, His104, Glu11 (from the neighbor subunit), and Arg80 is the most important for the Fe2+ transport in and out of the protein. The Fe2+ ion when expelled from the binding site can be trapped at different locations within the enzyme. The neighborhood of residue Glu11 (form the neighbor subunit) is the second most favorable binding site for the Fe2+ ion after the active site [Brkic 2015]; Ni2+ (dependent on) [Ramasubramanian 2018]
Inhibitors (-) in Acinetobacter johnsonii: EDTA (largely irreversible losses) [Straganz 2003]; H2O2 (0.1 mM, immediate and total inhibition) [Straganz 2003]; hexacyanoferrate(III) (2.5 mM, 80% decrease in activity within 10 min) [Straganz 2003]; KCN (largely irreversible losses) [Straganz 2003]; o-phenanthroline (largely irreversible losses) [Straganz 2003]; Cu2+ (20 mM Tris/HCl buffer, pH 7.5, 25°C, 1.2fold molar excess, reversible inactivation of wild-type and mutant enzyme through competition with Fe2+, substrates 200 microM pentane-2,4-dione, 330 microM quercetin, 330 microM potassium oxalate, 330 microM 3,4-dihydroxyphenylacetate) [Leitgeb 2009]; H2O2 (1 M H2O2 causes complete loss of enzyme activity in less than 10 min, contains no Fe2+ (probably oxidized to Fe3+), partial reconstitution (40%) with 2 mM Fe2+, 20 mM Tris/HCl buffer, pH 7.5, 25°C) [Leitgeb 2009]; Mn2+ (20 mM Tris/HCl buffer, pH 7.5, 25°C, 1.2fold molar excess, reversible inactivation of wild-type and mutant enzyme through competition with Fe2+, substrates 200 microM pentane-2,4-dione, 330 microM quercetin, 330 microM potassium oxalate, 330 microM 3,4-dihydroxyphenylacetate) [Leitgeb 2009]; no inactivation effect of Fe3+ [Leitgeb 2009]; Ni2+ (20 mM Tris/HCl buffer, pH 7.5, 25°C, 1.2fold molar excess, reversible inactivation of wild-type and mutant enzyme through competition with Fe2+, substrates 200 microM pentane-2,4-dione, 330 microM quercetin, 330 microM potassium oxalate, 330 microM 3,4-dihydroxyphenylacetate) [Leitgeb 2009]; Zn2+ (20 mM Tris/HCl buffer, pH 7.5, 25°C, 1.2fold molar excess, reversible inactivation of wild-type and mutant enzyme through competition with Fe2+, substrates 200 microM pentane-2,4-dione, 330 microM quercetin, 330 microM potassium oxalate, 330 microM 3,4-dihydroxyphenylacetate) [Leitgeb 2009]
KM in Acinetobacter johnsonii: 0.000009 mM for Pentane-2,4-dione [Straganz 2003]; 0.0034 mM for Pentane-2,4-dione (pH 7.5, 25°C) [Hofer 2005]; 0.26 mM for O2 (pH 7.5, 25°C) [Hofer 2005]; 0.0091 mM for acetylacetate [Grogan 2005]; 0.006 mM for Pentane-2,4-dione (Strep-tagged enzyme, at pH 7.5) [Straganz 2005a]; 0.008 mM for Pentane-2,4-dione (recombinant enzyme, at pH 7.5) [Straganz 2005a]; 0.009 mM for Pentane-2,4-dione (native enzyme, at pH 7.5) [Straganz 2005a]; 0.002 mM for 4,4-difluoro-1-phenyl-1,3-butanedione (apparent value at 25°C) [Straganz 2005b]; 0.0025 mM for 1,1,1-trifluoro-2,4-pentanedione (apparent value at 25°C) [Straganz 2005b]; 0.0027 mM for 1,1-difluoro-2,4-pentanedione (apparent value at 25°C) [Straganz 2005b]; 0.0091 mM for Pentane-2,4-dione (apparent value at 25°C) [Straganz 2005b]; 0.006 mM for Pentane-2,4-dione (wild type enzyme, using 0.2 mM pentane-2,4-dione in 20 mM Tris/HCl buffer at pH 7.5 and 25°C) [Straganz 2006]; 0.0065 mM for Pentane-2,4-dione (mutant enzyme E69Q, using 0.2 mM pentane-2,4-dione in 20 mM Tris/HCl buffer at pH 7.5 and 25°C) [Straganz 2006]; kinetic first-order rate constants of substrate ligation and steady-state kinetic studies of wild-type and mutant enzymes, overview [Straganz 2010]; steady-state and single-turnover kinetics of substrate binding and conversion in wild-type Dke1 and mutants, overview [Brkic 2012]
kcat in Acinetobacter johnsonii: 8.5 s-1 for acetylacetate [Grogan 2005]; 6.6 s-1 for Pentane-2,4-dione (Strep-tagged enzyme) [Straganz 2005a]; 7 s-1 for Pentane-2,4-dione (recombinant enzyme) [Straganz 2005a]; 8.5 s-1 for Pentane-2,4-dione (native enzyme) [Straganz 2005a]; 0.00043 s-1 for 4,4-difluoro-1-phenyl-1,3-butanedione (apparent value at 25°C) [Straganz 2005b]; 0.0049 s-1 for 1,1,1-trifluoro-2,4-pentanedione (apparent value at 25°C) [Straganz 2005b]; 0.036 s-1 for 1,1-difluoro-2,4-pentanedione (apparent value at 25°C) [Straganz 2005b]; 6.5 s-1 for Pentane-2,4-dione (apparent value at 25°C) [Straganz 2005b]; 0.0043 s-1 for 1,1,1-trifluoro-pentane-2,4-dione (native enzyme, using 0.09 mM 1,1,1-trifluoro-pentane-2,4-dione in 20 mM Tris/HCl buffer at pH 7.5 and 25°C) [Straganz 2006]; 3.6 s-1 for Pentane-2,4-dione (mutant enzyme E69Q, using 0.2 mM pentane-2,4-dione in 20 mM Tris/HCl buffer at pH 7.5 and 25°C) [Straganz 2006]; 6.6 s-1 for Pentane-2,4-dione (wild type enzyme, using 0.2 mM pentane-2,4-dione in 20 mM Tris/HCl buffer at pH 7.5 and 25°C) [Straganz 2006]; 0.007 s-1 for 1,1,1-trifluoro-pentane-2,4-dione (pH 7.5, 25°C, recombinant mutant Y70A/R80A/E98A) [Straganz 2010]; 0.033 s-1 for 1,1,1-trifluoro-pentane-2,4-dione (pH 7.5, 25°C, recombinant mutant Y70F/R80A/E98A) [Straganz 2010]; 0.05 s-1 for 1,1,1-trifluoro-pentane-2,4-dione (pH 7.5, 25°C, recombinant mutant E98Q) [Straganz 2010]; 0.074 s-1 for 1,1,1-trifluoro-pentane-2,4-dione (pH 7.5, 25°C, recombinant mutant E98A) [Straganz 2010]; 0.098 s-1 for 1,1,1-trifluoro-pentane-2,4-dione (pH 7.5, 25°C, recombinant mutant R80A/E98A) [Straganz 2010]; 0.1 s-1 for 1,1,1-trifluoro-pentane-2,4-dione (pH 7.5, 25°C, recombinant mutant T107A) [Straganz 2010]; 0.126 s-1 for 1,1,1-trifluoro-pentane-2,4-dione (pH 7.5, 25°C, recombinant mutant R80A) [Straganz 2010]; 0.13 s-1 for 1,1,1-trifluoro-pentane-2,4-dione (pH 7.5, 25°C, recombinant mutant Y70A) [Straganz 2010]; 1.27 s-1 for 1,1,1-trifluoro-pentane-2,4-dione (pH 7.5, 25°C, recombinant mutant Y70F) [Straganz 2010]; 6.6 s-1 for 1,1,1-trifluoro-pentane-2,4-dione (pH 7.5, 25°C, recombinant wild-type enzyme) [Straganz 2010]; 0.0015 s-1 for 1,1-difluoropentane-2,4-dione (mutant Y70F, pH 7.5, 25°C) [Brkic 2012]; 0.008 s-1 for 1,1-difluoropentane-2,4-dione (mutant F59A, pH 7.5, 25°C) [Brkic 2012]; 0.018 s-1 for 1,1-difluoropentane-2,4-dione (mutant F115A, pH 7.5, 25°C) [Brkic 2012]; 0.022 s-1 for 1,1-difluoropentane-2,4-dione (mutant F119A, pH 7.5, 25°C) [Brkic 2012]
kcat in Acinetobacter johnsonii: 0.036 s-1 for 1,1-difluoropentane-2,4-dione (wild-type enzyme, pH 7.5, 25°C) [Brkic 2012]; 0.7 s-1 for Pentane-2,4-dione (mutant F59A, pH 7.5, 25°C) [Brkic 2012]; 1.27 s-1 for Pentane-2,4-dione (mutant Y70F, pH 7.5, 25°C) [Brkic 2012]; 1.4 s-1 for Pentane-2,4-dione (mutant F115A, pH 7.5, 25°C) [Brkic 2012]; 3.2 s-1 for Pentane-2,4-dione (mutant F119A, pH 7.5, 25°C) [Brkic 2012]; 6.6 s-1 for Pentane-2,4-dione (wild-type enzyme, pH 7.5, 25°C) [Brkic 2012]
Specific activity in Acinetobacter johnsonii: different assay methods [Straganz 2002]; 7-10 µmol/min/mg [Straganz 2002]; 1.34 µmol/min/mg (recombinant enzyme, 35°C) [Hofer 2005]; 0.09 µmol/min/mg (wild-type enzyme, 20 mM Tris/HCl buffer, pH 7.5, 25°C) [Leitgeb 2009]
Function in Acinetobacter johnsonii: Dke1 also performs the atypical cleavage of the alpha-keto acid, 4-hydroxyphenylpyruvate, to form 4-hydroxybenzaldehyde as product instead of the homogentisate product found for 4-hydroxyphenylpyruvate with 4-hydroxyphenylpyruvate dioxygenase, EC 1.13.11.27, analysis of the bonding of the alpha-keto acid, 4-hydroxyphenylpyruvate, to ferrous Dke1 using anaerobic Dke1, added ferrous ammonium sulfate, and 4-hydroxyphenylpyruvate at pH 7.0, overview. active site was modeling, histidine residues are truncated to methyl imidazole for the model, and constraints imposed by the protein backbone are simulated by fixing the relative positions of the beta-carbons of the backbone. The coordination of the active site is completed with either alpha keto (monoanion) or enolate (dianion) bidentate coordinated 4-hydroxyphenylpyruvate ligand or a monoanionic acetylacetone ligand [Diebold 2011]; evolution (the enzyme belongs to the cupin superfamily of proteins) [Brkic 2012]; Dke1 displays an atypical three-histidine metal binding site. Role of the protein structure in the catalysis of beta-diketone cleavage at the threehistidine metal center of diketone cleaving enzyme by computational methods in correlation with kinetic and mutational analyses. Molecular dynamics simulations, using quantum mechanically deduced parameters for the nonheme Fe(II) cofactor. Distinct organization of the hydrophilic triad in the free and substrate-ligated wild-type enzyme. In the free species, the Fe(II) center is coordinated to three histidines and one glutamate, whereas the substrate-ligated, catalytically competent enzyme-substrate complex has an Fe(II) center with three-histidine coordination, with a small fraction of three-histidine, one-glutamate coordination [Brkic 2012]
Localisation in Acinetobacter johnsonii: soluble [Hofer 2005]
Source tissue in Acinetobacter johnsonii: culture condition:acetylacetone-grown cell (as sole carbon source) [Hofer 2005, Grogan 2005]
Variants in Acinetobacter johnsonii: E69Q (lower thermal stability of beta-sheet secondary structure, half catalytic center activity and remarkably silent difference in apparent substrate binding compared to the wild type enzyme) [Straganz 2006]; H104E (no activity in initial rate assays with substrate pentan-2,4-dione, no binding of Fe2+ at binding site I, small effect on other metal ions) [Leitgeb 2009]; H104N (approximately 1% of the specific activity of wild-type enzyme with substrate pentan-2,4-dione, retains binding affinity for Fe2+ at binding site I, binding seems to be tighter than in wild-type, small effect on other metal ions) [Leitgeb 2009]; H62E (no activity in initial rate assays with substrate pentan-2,4-dione, no binding of Fe2+ at binding site I, small effect on other metal ions) [Leitgeb 2009]; H62N (no activity in initial rate assays with substrate pentan-2,4-dione, no binding of Fe2+ at binding site I, binding disruption of Cu2+, Mn2+, and Ni2+ compared with wild-type) [Leitgeb 2009]; H64D (no activity in initial rate assays with substrate pentan-2,4-dione, no binding of Fe2+ at binding site I, small effect on other metal ions) [Leitgeb 2009]; H64E (no activity in initial rate assays with substrate pentan-2,4-dione, no binding of Fe2+ at binding site I, small effect on other metal ions) [Leitgeb 2009]; H64N (conversion of substrate in a strictly Fe2+-concentration dependent manner, substrate pentan-2,4-dione, no binding of Fe2+ at binding site I, small effect on other metal ions) [Leitgeb 2009]; the exchange of 3 histidines in the Fe2+-binding centre shows that these histidines are crucial for for binding Fe2+ and for Fe2+-dependent dioxygenase activity [Leitgeb 2009]; E98A (site-direted mutagenesis) [Straganz 2010]; E98Q (site-direted mutagenesis) [Straganz 2010]; R80A (site-direted mutagenesis) [Straganz 2010]; R80A/E98A (site-direted mutagenesis) [Straganz 2010]; T107A (site-direted mutagenesis) [Straganz 2010]; Y70A (site-direted mutagenesis) [Straganz 2010]; Y70A/R80A/E98A (site-direted mutagenesis) [Straganz 2010]; Y70F (site-direted mutagenesis) [Straganz 2010]; Y70F/R80A/E98A (site-direted mutagenesis) [Straganz 2010]; F115A (site-directed mutagenesis, the mutant shows reduced turnover and altered iron binding compared to the wild-type enzyme) [Brkic 2012]; F119A (site-directed mutagenesis, the mutant shows reduced turnover and altered iron binding compared to the wild-type enzyme) [Brkic 2012]; F59A (site-directed mutagenesis, the mutant shows reduced turnover and altered iron binding compared to the wild-type enzyme) [Brkic 2012]
Variants in Acinetobacter johnsonii: Y70F (site-directed mutagenesis, the mutant shows reduced turnover and altered iron binding compared to the wild-type enzyme) [Brkic 2012]; E98Q an interplay of residues Glu98, His104, Glu11 (from the neighbor subunit), and Arg80 is the most important for the Fe2+ transport in and out of the protein [Brkic 2015]; R80A mutation causes relocation of Glu11 from neighbor subunit closer to His104, enabling formation of the Glu11(OE1/2)-His104(NE2H/CD2H) H-bond [Brkic 2015]; Y70A an interplay of residues Glu98, His104, Glu11 (from the neighbor subunit), and Arg80 is the most important for the Fe2+ transport in and out of the protein [Brkic 2015]
Subunits in Acinetobacter johnsonii: tetramer (4 x 16000, SDS-PAGE, MALDI-TOF MS) [Straganz 2003]; tetramer (4 * 16000) [Grogan 2005]; homotetramer (4 * 16600, SDS-PAGE, 4 * 16607, MALDI-TOF MS) [Straganz 2005a]; homotetramer (4 * 16607) [Straganz 2005b]; homotetramer [Leitgeb 2009]; homotetramer (each subunit is organized in a single-domain beta-barrel fold) [Brkic 2012]
Molecular weight in Acinetobacter johnsonii: 65000 Da (gel filtration) [Straganz 2003, Straganz 2002]; 16000 Da (4 * 16000) [Grogan 2005]; 16600 Da (4 * 16600, SDS-PAGE, 4 * 16607, MALDI-TOF MS) [Straganz 2005a]; 16607 Da (4 * 16600, SDS-PAGE, 4 * 16607, MALDI-TOF MS) [Straganz 2005a]; 66400 Da (SDS-PAGE) [Straganz 2005a]; 66430 Da (MALDI-TOF MS) [Straganz 2005a]; 16607 Da (4 * 16607) [Straganz 2005b]; 66430 Da [Straganz 2005b]; 18000 Da (SDS-PAGE, Strep-tagged full length enzyme) [Straganz 2006]; 18000 Da (SDS-PAGE) [Leitgeb 2009]
pH optimum in Acinetobacter johnsonii: 7.5 (assay at) [Hofer 2005, Straganz 2010, Brkic 2012]; 7 [Straganz 2006]
pH range in Acinetobacter johnsonii: 6.5-8.5 [Straganz 2003]; 5-10.5 [Straganz 2010]
Temperature optimum in Acinetobacter johnsonii: 35 °C [Hofer 2005]; 25 °C (assay at) [Straganz 2010, Brkic 2012]
Thermal stability in Acinetobacter johnsonii: 5 °C (half-life 308 min in a membrane bioreactor, increase in stability from 5°C to 10°C) [Hofer 2005]; 35 °C (half-life 9 min in a membrane bioreactor) [Hofer 2005]
Stability in Acinetobacter johnsonii: soluble enzyme is poorly stable [Hofer 2005]
Crystal structure in Acinetobacter johnsonii: molecular dynamic simulations with wild-type and mutants E88Q, R80A, Y70A of the Fe2+ free protein, of the enzyme with Fe2+ bound in the active site, without and with applying random force, and of the proteins with the metal ion located at the entrance of the water tunnel [Brkic 2015]
Cloning in Acinetobacter johnsonii: expression in Escherichia coli strain BL21(DE3) [Hofer 2005]; DNA and amino acid sequence determination and analysis [Grogan 2005]; expressed in Escherichia coli strain BL21(DE3) [Straganz 2005a]; expressed in Escherichia coli BL21(DE3) cells [Straganz 2006]; expression of mutant gene vector in Escherichia coli BL21(DE3) [Leitgeb 2009]; expression of Strep-tagged wild-type and mutant enzymes in Escherichia coli strain BL21(DE3) [Brkic 2012]
Purification in Acinetobacter johnsonii: Sepharose Q fast flow column chromatography Superdex 200 gel filtration, Resource Q column chromatography, Nap-5 column gel filtration, and Phenyl Sepharose HP chromatography [Straganz 2005a]; affinity column chromatography [Straganz 2006]; purified, concentrated enzyme is dialyzed twice against 2 mM EDTA in 20 mM Tris/HCl (pH 7.5) to strip off iron, incubation in 2 mM metal ion as sulfate salt plus ascorbate to prevent Fe2+ oxidation, unbound metal ions are removed by 3 cycles of gel filtration using nucleic acid purification column [Leitgeb 2009]; recombinant Strep-tagged wild-type and mutant enzymes from Escherichia coli strain BL21(DE3) by affinity chromatography [Brkic 2012]
Application in Acinetobacter johnsonii: environmental protection (biodegradation by the enzyme of the widely used industrial chemical acetylacetone, i.e. 2,4-pentanedione, which has toxic effects, in a membrane bioreactor, determination of operational stability of the enzyme in the reactor at different temperatures, simulations) [Hofer 2005]
Substrates and products in Paraburkholderia xenovorans: iron(II) complexes [Fe(L)(CH3CN)3](SO3CF3)2 of tris(2-pyridyl)-based ligands exhibit very similar chemical surroundings to the active site of the enzyme and mimic its functions [Ramasubramanian 2019]
Metals and ions in Paraburkholderia xenovorans: Fe2+ (its active site consists of a redox-active iron(II) center) [Ramasubramanian 2019]

Enzyme: EC 1.13.11.50: acetylacetone-cleaving enzyme.
Synonyms: acetylacetone dioxygenase, acetylacetone-cleaving enzyme, b-diketone dioxygenase, cupin-type dioxygenase, diketone cleaving dioxygenase, diketone cleaving enzyme, diketone dioxygenase, diketone-cleaving dioxygenase, diketone-cleaving enzyme, Dke1, oxygenase, b-diketone di-, pentane-2,4-dione hydrolase
Protein in Acinetobacter johnsonii: studied in [Straganz 2003, Straganz 2002, Hofer 2005, Grogan 2005, Straganz 2005a, Straganz 2005b, Straganz 2006, Diebold 2010, Diebold 2011, Brkic 2012, Ramasubramanian 2018]; dke1 (Q8GNT2) [Leitgeb 2009, Straganz 2010, Brkic 2015]
Names used in Acinetobacter johnsonii: acetylacetone-cleaving enzyme [Hofer 2005, Brkic 2015]; Dke1 [Hofer 2005, Grogan 2005, Straganz 2005a, Straganz 2005b, Straganz 2006, Leitgeb 2009, Diebold 2010, Straganz 2010, Diebold 2011, Brkic 2012, Brkic 2015]; diketone-cleaving enzyme [Grogan 2005]; pentane-2,4-dione hydrolase [Grogan 2005]; acetylacetone dioxygenase [Straganz 2005a, Straganz 2005b, Straganz 2006, Diebold 2011]; cupin-type dioxygenase [Leitgeb 2009]; diketone-cleaving dioxygenase [Diebold 2010]; diketone cleaving enzyme [Straganz 2010, Brkic 2012]; diketone dioxygenase [Straganz 2010, Ramasubramanian 2018]; diketone cleaving dioxygenase [Diebold 2011]; DKDO [Ramasubramanian 2018]
Protein in Paraburkholderia xenovorans: studied in [Ramasubramanian 2019]
Names used in Paraburkholderia xenovorans: beta-diketone dioxygenase [Ramasubramanian 2019]; DKDO [Ramasubramanian 2019]

References:
[Straganz 2003] Straganz, G.D.; Glieder, A.; Brecker, L.; Ribbons, D.W.; Steiner, W. Acetylacetone-cleaving enzyme Dke1: a novel C-C-bond-cleaving enzyme from Acinetobacter johnsonii (2003), Biochem. J., 369, 573-581.
[Straganz 2002] Straganz, G.; Brecker, L.; Weber, H.J.; Steiner, W.; Ribbons, D.W. A novel beta-diketone-cleaving enzyme from Acinetobacter johnsonii: acetylacetone 2,3-oxygenase (2002), Biochem. Biophys. Res. Commun., 297, 232-236.
[Hofer 2005] Hofer, H.; Steiner, W. Fast determination of operational stability of the soluble acetylacetone-cleaving enzyme Dke1 in an enzyme membrane reactor (2005), Appl. Microbiol. Biotechnol., 1, 1-12.
[Grogan 2005] Grogan, G. Emergent mechanistic diversity of enzyme-catalysed beta-diketone cleavage (2005), Biochem. J., 388, 721-730.
[Straganz 2005a] Straganz, G.; Slavica, A.; Hofer, H.; Mandl, U.; Steiner, W.; Nidetzky, B. Integrated approach for production of recombinant acetylacetone dioxygenase from Acinetobacter johnsonii (2005), Biocatal. Biotransform., 23, 261-269.
[Straganz 2005b] Straganz, G.D.; Nidetzky, B. Reaction coordinate analysis for beta-diketone cleavage by the non-heme Fe2+-dependent dioxygenase Dke1 (2005), J. Am. Chem. Soc., 127, 12306-12314.
[Straganz 2006] Straganz, G.D.; Egger, S.; Aquino, G.; DAuria, S.; Nidetzky, B. Exploring the cupin-type metal-coordinating signature of acetylacetone dioxygenase Dke1 with site-directed mutagenesis: Catalytic reaction profile and Fe2+ binding stability of Glu-69->Gln mutant (2006), J. Mol. Catal. B, 39, 171-178.
[Leitgeb 2009] Leitgeb, S.; Straganz, G.D.; Nidetzky, B. Biochemical characterization and mutational analysis of the mononuclear non-haem Fe2+ site in Dke1, a cupin-type dioxygenase from Acinetobacter johnsonii (2009), Biochem. J., 418, 403-411.
[Diebold 2010] Diebold, A.R.; Neidig, M.L.; Moran, G.R.; Straganz, G.D.; Solomon, E.I. The three-his triad in Dke1: comparisons to the classical facial triad (2010), Biochemistry, 49, 6945-6952.
[Straganz 2010] Straganz, G.D.; Diebold, A.R.; Egger, S.; Nidetzky, B.; Solomon, E.I. Kinetic and CD/MCD spectroscopic studies of the atypical, three-His-ligated, non-heme Fe2+ center in diketone dioxygenase: the role of hydrophilic outer shell residues in catalysis (2010), Biochemistry, 49, 996-1004.
[Diebold 2011] Diebold, A.R.; Straganz, G.D.; Solomon, E.I. Spectroscopic and computational studies of alpha-keto acid binding to Dke1: understanding the role of the facial triad and the reactivity of beta-diketones (2011), J. Am. Chem. Soc., 133, 15979-15991.
[Brkic 2012] Brkic, H.; Buongiorno, D.; Ramek, M.; Straganz, G.; Tomic, S. Dke1--structure, dynamics, and function: a theoretical and experimental study elucidating the role of the binding site shape and the hydrogen-bonding network in catalysis (2012), J. Biol. Inorg. Chem., 17, 801-815.
[Brkic 2015] Brkic, H. Insight of the iron binding and transport in Dke1 - A molecular dynamics study (2015), Croat. Chem. Acta, 88, 297-306 .
[Ramasubramanian 2018] Ramasubramanian, R.; Anandababu, K.; Kumar, M.; Mayilmurugan, R. Nickel(II) complexes of a 3N ligand as a model for diketone cleaving unusual nickel(II)-dioxygenase enzymes (2018), Dalton Trans., 47, 4049-4053 .
[Ramasubramanian 2019] Ramasubramanian, R.; Anandababu, K.; Moesch-Zanetti, N.; Belaj, F.; Mayilmurugan, R. Bioinspired models for an unusual 3-histidine motif of diketone dioxygenase enzyme (2019), Dalton Trans., 48, 14326-14336 .